O3-acetyl-L-serine acetate-lyase (adding hydrogen sulfide)
KEGG reaction R03601

## Equation
O-Acetyl-L-serine + Hydrogen selenide <=> L-Selenocysteine + Acetate

## Compounds
  Acetate (C00033, C2H4O2)
  O-Acetyl-L-serine (C00979, C5H9NO4)
  Hydrogen selenide (C01528, H2Se)
  L-Selenocysteine (C05688, C3H7NO2Se)

## Substrate-product pairs
  Acetate / O-Acetyl-L-serine (RC00020)

## Enzymes
  4.2.99.9 Transferred to (EC 2.5.1.47)

## Orthologs
  cysteine synthase (cysK, K01738): budding yeast MCY1; Arabidopsis AT1G55880, OASB, CYSD1, OASA2, OASC, OASA1, CYSD2, DES1; E. coli cysK
  cysteine synthase / O-phosphoserine sulfhydrylase / cystathionine beta-synthase (cysO, K10150)
  L-3-cyanoalanine synthase/ cysteine synthase (ATCYSC1, K13034): Arabidopsis CYSC1
